MNXR165838: lysoplasmalogenase

Reaction: a 1-O-(1Z-alkenyl)-sn-glycero-3-phosphoethanolamine (MNXM1107282) + H2O (WATER) = a 2,3-saturated aldehyde (MNXM162640) + sn-glycero-3-phosphoethanolamine (MNXM734941)
Not balanced or not checked.
EC numbers: 3.3.2.2 (lysoplasmalogenase)

The same reaction in each source database:
- Rhea 16905: a 1-O-(1Z-alkenyl)-sn-glycero-3-phosphoethanolamine + H2O = a 2,3-saturated aldehyde + sn-glycero-3-phosphoethanolamine
